L-histidine biosynthesis in Klebsiella pneumoniae subsp. pneumoniae (strain ATCC 700721 / MGH 78578)

Class: Amino-acid biosynthesis

Sub-pathway: L-histidine from 5-phospho-alpha-D-ribose 1-diphosphate
Step 1 of 9: ATP phosphoribosyltransferase, gene hisG (KPN78578_24320), UniProt A6TBC2, EC 2.4.2.17
  1-(5-phospho-beta-D-ribosyl)-ATP + diphosphate = 5-phospho-alpha-D-ribose 1-diphosphate + ATP [RHEA:18473]
  Cofactors: Mg(2+)
  Regulation: Feedback inhibited by histidine.
  Location: Cytoplasm
  Function: Catalyzes the condensation of ATP and 5-phosphoribose 1-diphosphate to form N'-(5'-phosphoribosyl)-ATP (PR-ATP). Has a crucial role in the pathway because the rate of histidine biosynthesis seems to be controlled primarily by regulation of HisG enzymatic activity.
  Evidence for the pathway: by sequence model
Step 4 of 9: 1-(5-phosphoribosyl)-5-[(5-phosphoribosylamino)methylideneamino] imidazole-4-carboxamide isomerase, gene hisA (KPN78578_24370), UniProt A6TBC7, EC 5.3.1.16
  1-(5-phospho-beta-D-ribosyl)-5-[(5-phospho-beta-D-ribosylamino)methylideneamino]imidazole-4-carboxamide = 5-[(5-phospho-1-deoxy-D-ribulos-1-ylimino)methylamino]-1-(5-phospho-beta-D-ribosyl)imidazole-4-carboxamide [RHEA:15469]
  Location: Cytoplasm
  Evidence for the pathway: by sequence model
Step 5 of 9: Imidazole glycerol phosphate synthase subunit HisF, gene hisF (KPN78578_24380), UniProt A6TBC8, EC 4.3.2.10
  5-[(5-phospho-1-deoxy-D-ribulos-1-ylimino)methylamino]-1-(5-phospho-beta-D-ribosyl)imidazole-4-carboxamide + L-glutamine = D-erythro-1-(imidazol-4-yl)glycerol 3-phosphate + 5-amino-1-(5-phospho-beta-D-ribosyl)imidazole-4-carboxamide + L-glutamate + H(+) [RHEA:24793]
  Location: Cytoplasm
  Function: IGPS catalyzes the conversion of PRFAR and glutamine to IGP, AICAR and glutamate. The HisF subunit catalyzes the cyclization activity that produces IGP and AICAR from PRFAR using the ammonia provided by the HisH subunit.
  Evidence for the pathway: by sequence model
Step 6 of 9: Histidine biosynthesis bifunctional protein HisB, gene hisB (KPN78578_24350), UniProt A6TBC5, EC 3.1.3.15, 4.2.1.19
  D-erythro-1-(imidazol-4-yl)glycerol 3-phosphate = 3-(imidazol-4-yl)-2-oxopropyl phosphate + H2O [RHEA:11040]
  L-histidinol phosphate + H2O = L-histidinol + phosphate [RHEA:14465]
  Cofactors: Mg(2+), Zn(2+)
  Location: Cytoplasm
  Evidence for the pathway: by sequence model
Step 7 of 9: Histidinol-phosphate aminotransferase, gene hisC (KPN78578_24340), UniProt A6TBC4, EC 2.6.1.9
  L-histidinol phosphate + 2-oxoglutarate = 3-(imidazol-4-yl)-2-oxopropyl phosphate + L-glutamate [RHEA:23744]
  Cofactors: pyridoxal 5'-phosphate
  Evidence for the pathway: by sequence model
Step 8 of 9: Histidine biosynthesis bifunctional protein HisB, gene hisB (KPN78578_24350), UniProt A6TBC5, EC 3.1.3.15, 4.2.1.19
  D-erythro-1-(imidazol-4-yl)glycerol 3-phosphate = 3-(imidazol-4-yl)-2-oxopropyl phosphate + H2O [RHEA:11040]
  L-histidinol phosphate + H2O = L-histidinol + phosphate [RHEA:14465]
  Cofactors: Mg(2+), Zn(2+)
  Location: Cytoplasm
  Evidence for the pathway: by sequence model
